BMAL1/CLOCK complex

Organism: Homo sapiens

Regulation
BMAL1/CLOCK complex activates (+) Nicotinamide phosphoribosyltransferase
NAD-dependent protein deacetylase sirtuin-1 inhibits (-) BMAL1/CLOCK complex
[Peroxisome proliferator-activated receptor gamma coactivator 1-alpha:Nuclear receptor ROR-alpha] activates (+) BMAL1/CLOCK complex
[Period circadian protein homolog 1:Cryptochrome-1] inhibits (-) BMAL1/CLOCK complex
BMAL1/CLOCK complex activates (+) BMAL1/CLOCK complex

Subunits
Atrial natriuretic peptide receptor 1 (NPR1, UniProt P16066), EC 4.6.1.2. Receptor for the atrial natriuretic peptide NPPA/ANP and the brain natriuretic peptide NPPB/BNP which are potent vasoactive hormones playing a key role in cardiovascular homeostasis. Has guanylate cyclase activity upon binding of the ligand.
Circadian locomoter output cycles protein kaput (CLOCK, UniProt O15516), EC 2.3.1.48. ARNTL/2-CLOCK heterodimers activate E-box element (5'-CACGTG-3') transcription of a number of proteins of the circadian clock. Activates transcription of PER1 and PER2. This transcription is inhibited in a feedback loop by PER and CRY proteins. Has intrinsic histone acetyltransferase activity and this enzymatic function contributes to chromatin-remodeling events implicated in circadian control of gene expression (By similarity). Acetylates primarily histones H3 and H4 (By similarity). Acetylates also a non-histone substrate: ARNTL (By similarity). Plays a role in DNA damage response (DDR) signaling during the S phase.